Pathway figure: Activation of PPARG in bladder cancer via introduction of the long arm of human chromosome 9
Paper: Activation of PPARγ in bladder cancer via introduction of the long arm of human chromosome 9. Ryutaro Shimizu, et al. Oncol Lett. 2022 Mar;23(3):92. PMC8822417, F8
Text mining of the figure suggests these Homo sapiens genes: FOXA1, GATA3, PPARG, PTEN

Caption: Schematic representation of carcinogenesis and progression of bladder cancer. High frequency of LOH in 9q is a common early event and deletion of 2q, 8p and 11q are late events in bladder cancer carcinogenesis. GATA3, FOXA1, and PPARγ are upregulated in the luminal pathway of bladder cancer progression. LOH, loss of heterozygosity; FOXA1, forkhead box A1.
